# mmu-miR-3473a

Organism: Mus musculus
Source: miRTarBase
Content: experimentally tested microRNA to target interactions; genes are those of the organism named

Repressed targets with strong evidence (1):
- Pten (phosphatase and tensin homolog): Luciferase reporter assay, Western blot, qRT-PCR (site CUUGACAUUUGAAUAUCCAGCCA); PMID 25092892

Weak evidence from HITS-CLIP, PMID 19536157 (3):
- Lrrc10b (leucine rich repeat containing 10B)
- Ryr2 (ryanodine receptor 2, cardiac)
- Dkk1 (dickkopf WNT signaling pathway inhibitor 1)

Weak evidence from HITS-CLIP, PMID 21258322 (52):
- Atp2b2 (ATPase, Ca++ transporting, plasma membrane 2)
- Edem1 (ER degradation enhancer, mannosidase alpha-like 1)
- Ifi203 (interferon activated gene 203)
- Kcnk3 (potassium channel, subfamily K, member 3)
- Nf2 (neurofibromin 2)
- Padi2 (peptidyl arginine deiminase, type II)
- Dlc1 (deleted in liver cancer 1)
- Rorb (RAR-related orphan receptor beta)
- Zfp248 (zinc finger protein 248)
- Borcs7 (BLOC-1 related complex subunit 7)
- Samhd1 (SAM domain and HD domain, 1)
- Mro (maestro)
- Rnf150 (ring finger protein 150)
- Uqcc4 (ubiquinol-cytochrome c reductase complex assembly factor 4)
- Myo5a (myosin VA)
- Nhsl2 (NHS like 2)
- Wfdc13 (WAP four-disulfide core domain 13)
- 1700025G04Rik (RIKEN cDNA 1700025G04 gene)
- Fmo5 (flavin containing monooxygenase 5)
- Thada (thyroid adenoma associated)
- Gal3st3 (galactose-3-O-sulfotransferase 3)
- Matcap1 (microtubule associated tyrosine carboxypeptidase 1)
- Fgf10 (fibroblast growth factor 10)
- St8sia1 (ST8 alpha-N-acetyl-neuraminide alpha-2,8-sialyltransferase 1)
- Lpar3 (lysophosphatidic acid receptor 3)
- Tyw3 (tRNA-yW synthesizing protein 3 homolog (S. cerevisiae))
- Agpat5 (1-acylglycerol-3-phosphate O-acyltransferase 5)
- 9330159F19Rik (RIKEN cDNA 9330159F19 gene)
- Armc2 (armadillo repeat containing 2)
- Gadl1 (glutamate decarboxylase-like 1)
- Cd200 (CD200 molecule)
- Fgf13 (fibroblast growth factor 13)
- Acsm2 (acyl-CoA synthetase medium-chain family member 2)
- Setd7 (SET domain containing (lysine methyltransferase) 7)
- Xpo7 (exportin 7)
- Kctd12b (potassium channel tetramerisation domain containing 12b)
- Tead1 (TEA domain family member 1)
- T2 (brachyury 2)
- Runx3 (runt related transcription factor 3)
- Prrx1 (paired related homeobox 1)
- Oxtr (oxytocin receptor)
- Ppargc1a (peroxisome proliferative activated receptor, gamma, coactivator 1 alpha)
- Prkcb (protein kinase C, beta)
- Wdr37 (WD repeat domain 37)
- Vav1 (vav guanine nucleotide exchange factor 1)
- Ephb2 (Eph receptor B2)
- Rgs20 (regulator of G-protein signaling 20)
- Nfat5 (nuclear factor of activated T cells 5)
- Adam11 (a disintegrin and metallopeptidase domain 11)
- Kcnj10 (potassium inwardly-rectifying channel, subfamily J, member 10)
- Fam171a1 (family with sequence similarity 171, member A1)
- Ap1s3 (adaptor-related protein complex AP-1, sigma 3)

Weak evidence from HITS-CLIP, PMID 23142080 (2):
- Frem2 (Fras1 related extracellular matrix protein 2)
- Ncbp3 (nuclear cap binding subunit 3)

Weak evidence from HITS-CLIP, PMID 23597149 (5):
Rnf152, Hoxc8, Ddr2, Ark2c, Ap3s2

Weak evidence from HITS-CLIP, PMID 25083871 (11):
Zdbf2, Creld1, Psme3, Lyrm7, 1600012H06Rik, Nhlrc1, Rab5b, Cmtm6, Cpeb3, Fam161b, Dusp7
